ygiD
Escherichia coli K-12 MG1655, RegulonDB 14.5

Location: 3181619-3182434, reverse strand
Promoter sequences: the transcription start is the capital letter

Genes in order:
1. ygiD (b3039): 4,5-DOPA dioxygenase extradiol

Transcription units:
- ygiD; activated by YhaJ. Weak evidence.
